Pathway figure: Host lipids are critical for the uptake and destruction of fungal pathogens
Paper: The Squeaky Yeast Gets Greased: The Roles of Host Lipids in the Clearance of Pathogenic Fungi. Gaelen Guzman, et al. J Fungi (Basel). 2020 Mar;6(1):19. PMC7151219, F1

Caption: Host lipids are critical for the uptake and destruction of fungal pathogens. A simplified depiction of several stages at which lipids are known to be essential for the clearance of fungi by phagocytic immune cells. (A) Upon the initial recognition of a fungal cell, pathogen recognition receptors cluster in a microdomain reminiscent of a lipid raft. This domain is enriched in sphingomyelin (SM) and cholesterol (Chol), and serves to form a signaling platform from which the phagocytic process is coordinated. (B) The turnover of phosphoinositide species is essential to the extension of pseudopodia around a particle. Emanating from the signaling platform at the center of the phagocytic synapse is a leading wave of PIP2, followed by a trailing wave of PIP3. High levels of PIP2 initiate filamentous actin polymerization and thereby initiate the actin-driven protrusion which extends the pseudopodia. The conversion of PIP2 to other lipid species such as PIP3 is essential for actin disassembly and recycling. (C) After internalization, lipids such as ceramide (Cer) are essential for the fusion and fission of the phagosome with the compartments of the endosomal pathway, such as the early endosome (EE), late endosome (LE), recycling endosome (RE), and lysosome (Lys). (D) After fusion with the lysosome, the degradation of sphingomyelin to ceramide is essential for the activation of lysosomal components such as cathepsins, which cooperate to destroy the fungal cell.
